Reaction: O-[S-(3R)-hydroxy-(9Z)-hexadecenoylpantetheine-4'-phosphoryl]-L-serine residue (MNXM10018) + NADP(+) (MNXM5) = O-[S-3-oxo-(9Z-hexadecenoylpantetheine)-4'-phosphoryl]-L-serine residue (MNXM10096) + H(+) (MNXM1) + NADPH (MNXM738702)
Mass and charge balanced.
Compounds:
- O-[S-(3R)-hydroxy-(9Z)-hexadecenoylpantetheine-4'-phosphoryl]-L-serine residue (MNXM10018; chebi:138407), C30H53N3O10PS*2, charge -1, SMILES [*]N[C@@H](COP(=O)([O-])OCC(C)(C)[C@@H](O)C(=O)NCCC(=O)NCCSC(=O)C[C@H](O)CCCCC/C=C\CCCCCC)C([*])=O
- NADP(+) (MNXM5; chebi:58349), C21H25N7O17P3, charge -3, SMILES NC(=O)C1=CC=C[N+]([C@@H]2O[C@H](COP(=O)([O-])OP(=O)([O-])OC[C@H]3O[C@@H](N4C=NC5=C4N=CN=C5N)[C@H](OP(=O)([O-])[O-])[C@@H]3O)[C@@H](O)[C@H]2O)=C1
- O-[S-3-oxo-(9Z-hexadecenoylpantetheine)-4'-phosphoryl]-L-serine residue (MNXM10096; chebi:138406), C30H51N3O10PS*2, charge -1, SMILES [*]N[C@@H](COP(=O)([O-])OCC(C)(C)[C@@H](O)C(=O)NCCC(=O)NCCSC(=O)CC(=O)CCCCC/C=C\CCCCCC)C([*])=O
- H(+) (MNXM1; mnx:PROTON), H, charge 1, SMILES [H+]
- NADPH (MNXM738702; chebi:57783), C21H26N7O17P3, charge -4, SMILES NC(=O)C1=CN([C@@H]2O[C@H](COP(=O)([O-])OP(=O)([O-])OC[C@H]3O[C@@H](N4C=NC5=C4N=CN=C5N)[C@H](OP(=O)([O-])[O-])[C@@H]3O)[C@@H](O)[C@H]2O)C=CC1

The same reaction in each source database:
- MetaCyc: a (3R,9Z)-3-hydroxyhexadec-9-enoyl-[acp] + NADP+ <= a (9Z)-3-oxohexadec-9-enoyl-[acp] + NADPH + H+
- ModelSEED: NADPH + 3-oxo-cis-D9-hexadecenoyl-ACPs = NADP + 3-hydroxy-cis-D9-hexaecenoyl-ACPs

Names: RXN-10659.c; RXN-10659.d; RXN-10659.m; RXN-10659.n; 3-oxoacyl-[acyl-carrier-protein] reductase
EC numbers: 1.1.1.100 (3-oxoacyl-[acyl-carrier-protein] reductase)
Source identifiers: MetaCyc RXN-10659, ModelSEED rxn21013, ModelSEED rxn38295, ModelSEED rxn38296, ModelSEED rxn38297
MetaNetX MNXR116441
